Caption: The lysosome functions as a degradative organelle and a signaling hub. (A) Lysosomes digest cargo from endosomes and autophagosomes in the acidic lumen. The endolysosomal pathway degrades biomolecules, including membrane receptors, in lysosomes following their internalization by endocytosis. Autophagy encloses cytoplasmic materials, including organelles, into autophagosomes, which fuse with lysosomes where their contents are digested. Lysosomes secrete their contents via lysosomal exocytosis. Lysosomes function as a signaling hub for nutrient sensing. The gray square is enlarged in panel B. (B) The lysosome is a hub where signaling molecules localize and transduce their signals. v‐ATPase maintains a low pH by pumping protons. Nutrient‐rich conditions activate Ragulator‐RAG, which recruits and activates mammalian target of rapamycin complex 1 (mTORC1) to lysosomes. Activated mTORC1 (pink) inhibits lysosomal biogenesis through inhibitory phosphorylation of TFEB. Low nutrient concentration results in inactivation of mTORC1 and activation of TFEB, thereby inducing expression of lysosomal genes.
Paper: Lysosomes and signaling pathways for maintenance of quiescence in adult neural stem cells. Taeko Kobayashi, et al. FEBS J. 2021 May;288(10):3082-3093. PMC8246936, F3
Pathway figure: Lysosomes and signaling pathways for maintenance of quiescence in adult neural stem cells
